Organism: Clostridium difficile 630
Source: RegPrecise 3
Regulator type: RNA regulatory element
Size: 10 genes in 4 operons
Method: comparative genomics reconstruction; positions are relative to the first gene's start codon

Regulated operons:
Operon argC-argJ-argB-argD-argF
  Element: TTGAAATCCTGTGAA... at -468 (score 112.5); CAATAAGAGTGGTAC... at -167 (score 23.4)
  argC (CD2034): N-acetyl-gamma-glutamyl-phosphate reductase (EC 1.2.1.38)
  argJ (CD2033): Glutamate N-acetyltransferase (EC 2.3.1.35) / N-acetylglutamate synthase (EC 2.3.1.1)
  argB (CD2032): Acetylglutamate kinase (EC 2.7.2.8)
  argD (CD2031): Acetylornithine aminotransferase (EC 2.6.1.11)
  argF (CD2030): Ornithine carbamoyltransferase (EC 2.1.3.3)
Operon argG
  Element: TAAATCCTGTGAGAA... at -459 (score 121.2)
  argG (CD1785): Argininosuccinate synthase (EC 6.3.4.5)
Operon argH
  Element: TTTAGATTCAGTGAA... at -290 (score 121.3)
  argH (CD2500): Argininosuccinate lyase (EC 4.3.2.1)
Operon artP-artQ-artM
  Element: CAAATCCAATGATAG... at -435 (score 138.8)
  artP (CD0750): Arginine ABC transporter, substrate-binding protein
  artQ (CD0751): Arginine ABC transporter, permease protein
  artM (CD0752): Arginine ABC transporter, ATP-binding protein

Regulon: T-box(Arg) regulon
Biological process: Amino acid metabolism
Effector: Arg-tRNA
Regulator family: RF00230
Regulog: T-box(Arg) - Clostridiaceae
